HER2 and uPAR cooperativity contribute to metastatic phenotype of HER2-positive breast cancer
HER2 and uPAR cooperativity contribute to metastatic phenotype of HER2-positive breast cancer. Vineesh Indira Chandran, et al. Oncoscience. 2015;2(3):207-224. PMC4394126, F4

(A). In HER2-amplified primary BC, signals transduced from HER2 through SRC/PKCα/NF-κB leads to HER2 and PLAUR mRNA co-expression, but no frequent HER2 and PLAUR co-amplification has been observed. (B). However, in an early-stage aggressive HER2-positive BC condition, we propose that hyper-activation of HER2 transduces strong signals (bold arrows) through SRC or PKCα or NF-κB individually or in a concerted manner, leading to activation of members of ETS or KLF family. Consequently, binding of ETS or KLF family members on the promoter region of HER2 or PLAUR gene, leads to their co-amplification, thereby facilitating the high expression of uPAR and HER2 in HER2-positive BC subtype. Depending on the downstream effectors (SRC or PKCα or NF-κB) mediating the signaling pathway, one or more members of the ETS and KLF family will be involved in the regulation of HER2 and PLAUR gene amplification. According to literature, high expression of uPAR is associated with invasive potential of BC. Therefore, it can be assumed that high uPAR expression gives the invasive advantage to the early stage aggressive HER2-positive BC condition, which is reflected in the high metastatic potential of most of the HER2-positive BC subtype that co-overexpress uPAR. Also, depending on the availability and binding of endogenous uPA to uPAR, the signaling cascade initiated from uPAR in association with integrin family of receptors or GPCRs can also increase the expression of HER2 and uPAR at the cell surface following signaling mediated by SRC/PKCα/NF-κB (represented by dotted arrow), leading to the activation of ETS and KLF transcriptional factors that regulate HER2 and PLAUR gene amplification. Green box represents binding site of ETS on HER2 or uPAR promoter region. Red box represents binding site of KLF on HER2 or PLAUR promoter region.

Text mining of the figure suggests these Homo sapiens genes: ETS2, PLAUR, ERBB2, GPI, ETS1, PRKCA, NFKB1, SRC
